pyrimidine nucleobases salvage II

Organisms with evidence: Saccharomyces cerevisiae, Klebsiella pneumoniae, Escherichia coli str. K-12 substr. MG1655, Arabidopsis thaliana
Source: MetaCyc
The source copy stores no step order; order and directions below are inferred from shared metabolites.

Reactions in order:
1. cytosine + H2O + H+ => uracil + ammonium (EC 3.5.4.1; CYTDEAM-RXN)
   enzyme: cytosine deaminase [Saccharomyces cerevisiae], encoded by FCY1 (YPR062W); cofactors: Zn2+
   enzyme: cytosine deaminase [Klebsiella pneumoniae], encoded by KPN_00632 (A6T661)
   enzyme: cytosine deaminase [Escherichia coli], encoded by codA (b0337); cofactors: Fe2+; inhibited by hydrogen peroxide, phosphonocytosine, Cu2+ (competitive), Zn2+ (competitive), o-phenanthroline; located in cytosol
   enzyme: cytosine deaminase, encoded by codA
2. 5-phospho-α-D-ribose 1-diphosphate + uracil => diphosphate + UMP (EC 2.4.2.9; URACIL-PRIBOSYLTRANS-RXN)
   enzyme: uracil phosphoribosyltransferase [Escherichia coli], encoded by upp (b2498); cofactors: Mg2+; activated by ppGpp, GTP; inhibited by 5-fluorouracil (competitive), a uridine nucleotide; located in cytosol
   enzyme: uracil phosphoribosyltransferase [Saccharomyces cerevisiae], encoded by FUR1 (YHR128W); cofactors: Mg2+
   enzyme: uracil phosphoribosyltransferase [Arabidopsis thaliana], encoded by UPP (At3g53900); located in plastid

Genes (6): FCY1, KPN_00632, codA, upp, FUR1, UPP

Identifier: PWY-7194
Synonyms: cytosine salvage
Pathway class: Pyrimidine Nucleotide Salvage
Sub-pathways: pyrimidine nucleobases salvage I
Linked pathways: UMP -> UTP and CTP de novo biosynthesis
Expected taxonomic range: Fungi; Archaea; Bacteria
Key reactions: cytosine deaminase
